Relations of Homo sapiens NRAP in Comparative Toxicogenomics Database, through Pathway Commons
This database curates links between chemicals and genes. Its gene-to-gene pairs are inferred by rule, often only because both genes are linked to the same chemical, so the cited papers may not show a direct effect.

NRAP is affected by Aflatoxin B2 alpha [PMID 30157460]; CGP 52608 [PMID 28238834]; Delta(9)-tetrahydrocannabinol [PMID 29691375]; Resveratrol [PMID 23557933]; S-(1,2-dichlorovinyl)-L-cysteine [PMID 35811015]; aflatoxin B1 [PMID 30157460]; benzo[a]pyrene [PMID 22316170, 27901495, 30157460]; benzo[e]pyrene [PMID 30157460]; copper(II) sulfate [PMID 19549813]; daunorubicin [PMID 26537877, 28940058]; doxorubicin [PMID 26537877, 28940058, 29803840, 30031762]; endosulfan [PMID 26615145]; etoposide [PMID 29397400]; fonofos [PMID 22847954]; lipopolysaccharide [PMID 35811015]; methapyrilene [PMID 30157460]; mitoxantrone [PMID 26537877, 28940058]; parathion [PMID 22847954]; sodium arsenite [PMID 29301061]; sunitinib [PMID 31533062]; terbufos [PMID 22847954].
NRAP is in a complex with RORA.